MNXR163362: Acyl-CoA Oxidase

Reaction: octanoyl-CoA (MNXM1093479) + ubiquinone-10 (MNXM1364539) = (2E)-octenoyl-CoA (MNXM1106007) + ubiquinol-10 (MNXM1108515)
Mass and charge balanced.
Compounds:
- octanoyl-CoA (MNXM1093479; chebi:57386), C29H46N7O17P3S, charge -4, SMILES CCCCCCCC(=O)SCCNC(=O)CCNC(=O)[C@H](O)C(C)(C)COP(=O)([O-])OP(=O)([O-])OC[C@H]1O[C@@H](N2C=NC3=C2N=CN=C3N)[C@H](O)[C@@H]1OP(=O)([O-])[O-]
- ubiquinone-10 (MNXM1364539; chebi:46245), C59H90O4, charge 0, SMILES COC1=C(OC)C(=O)C(C/C=C(\C)CC/C=C(\C)CC/C=C(\C)CC/C=C(\C)CC/C=C(\C)CC/C=C(\C)CC/C=C(\C)CC/C=C(\C)CC/C=C(\C)CCC=C(C)C)=C(C)C1=O
- (2E)-octenoyl-CoA (MNXM1106007; chebi:62242), C29H44N7O17P3S, charge -4, SMILES CCCCC/C=C/C(=O)SCCNC(=O)CCNC(=O)[C@H](O)C(C)(C)COP(=O)([O-])OP(=O)([O-])OC[C@H]1O[C@@H](N2C=NC3=C2N=CN=C3N)[C@H](O)[C@@H]1OP(=O)([O-])[O-]
- ubiquinol-10 (MNXM1108515; chebi:64183), C59H92O4, charge 0, SMILES COC1=C(O)C(C)=C(C/C=C(\C)CC/C=C(\C)CC/C=C(\C)CC/C=C(\C)CC/C=C(\C)CC/C=C(\C)CC/C=C(\C)CC/C=C(\C)CC/C=C(\C)CCC=C(C)C)C(O)=C1OC

The same reaction in each source database:
- BiGG r1448 (Acyl-CoA Oxidase): Ubiquinol-10 + (2E)-Octenoyl Coenzyme A = Octanoyl-CoA (n-C8:0CoA) + Ubiquinone-10
- VMH r1448: ubiquinone-10 + Octanoyl-CoA (n-C8:0CoA) => Ubiquinol-10 + (2E)-Octenoyl-CoA
